Phosphatidylglycerol biosynthesis in Gallus gallus (Chicken)

Class: Phospholipid metabolism

Sub-pathway: phosphatidylglycerol from CDP-diacylglycerol
Step 1 of 2: CDP-diacylglycerol--glycerol-3-phosphate 3-phosphatidyltransferase, mitochondrial, gene PGS1, UniProt Q5ZHN9, EC 2.7.8.5
  a CDP-1,2-diacyl-sn-glycerol + sn-glycerol 3-phosphate = a 1,2-diacyl-sn-glycero-3-phospho-(1'-sn-glycero-3'-phosphate) + CMP + H(+) [RHEA:12593]
  Regulation: Activated by calcium and magnesium and inhibited by other bivalent cations.
  Location: Mitochondrion
